cytochrome c oxidase subunit 4
KEGG ortholog K02263
Symbol: COX4

## Pathways
Oxidative phosphorylation (map00190)
Metabolic pathways (map01100)
Cardiac muscle contraction (map04260)
Thermogenesis (map04714)
Non-alcoholic fatty liver disease (map04932)
Alzheimer disease (map05010)
Parkinson disease (map05012)
Amyotrophic lateral sclerosis (map05014)
Huntington disease (map05016)
Prion disease (map05020)
Pathways of neurodegeneration - multiple diseases (map05022)
Chemical carcinogenesis - reactive oxygen species (map05208)
Diabetic cardiomyopathy (map05415)

## Modules
Cytochrome c oxidase (M00154)

## Diseases
Exocrine pancreatic insufficiency, dyserythropoietic anemia, and calvarial hyperostosis (H00920)
Cytochrome c oxidase (COX) deficiency (H01368)

## Genes in model organisms
Homo sapiens (human): COX4I1, COX4I2
Mus musculus (house mouse): Cox4i1, Cox4i2
Drosophila melanogaster (fruit fly): COX4L, COX4
Caenorhabditis elegans (nematode): cox-4
Saccharomyces cerevisiae (budding yeast): COX5B, COX5A
Rattus norvegicus (rat): Cox4i1, Cox4i2
Danio rerio (zebrafish): cox4i1, cox4i2, cox4i1l
Schizosaccharomyces pombe (fission yeast): cox5

## Cross-references
TC: 3.D.4.11 3.D.4.8

## References
Huttemann M et al. Mammalian subunit IV isoforms of cytochrome c oxidase. Gene 267:111-23 (2001) doi:10.1016/S0378-1119(01)00385-7
